# Hetacillin
KEGG compound C11729

## Properties
  Formula: C19H23N3O4S
  Exact mass: 389.1409
  Mol weight: 389.47

## Classification
  Prodrugs [br08324.html]

## Comment
  Same as: D01074

## Cross-references
  CAS: 3511-16-8
  PubChem: 13894
  ChEBI: 5683
  J-GLOBAL: J7.741K
